Pathway: Metabolic pathways (part 6 of 40)
KEGG reference pathway map01100

QS-7 biosynthesis, 2,3-epoxysqualene => QS-7 (module M00971):
Step 2: beta-Amyrin <=> Oleanolic acid. Reaction R10924: beta-Amyrin + 3 Oxygen + 3 [Reduced NADPH---hemoprotein reductase] <=> Oleanolic acid + 3 [Oxidized NADPH---hemoprotein reductase] + 4 H2O [EC 1.14.14.126, 1.14.13.201]. Catalysed by beta-amyrin 28-monooxygenase (CYP716A, K20667).
Step 3: Reaction R13149: Oleanolic acid <=> Echinocystic acid. Catalysed by oleanolic acid C16alpha-oxidase (CYP716A297, K26481).
Step 4: Reaction R13150: Echinocystic acid <=> Quillaic acid. Catalysed by echinocystic acid C23-oxidase (CYP714E52, K26482).
Step 5: Reaction R13151: Quillaic acid <=> Quillaic acid 3-O-beta-D-glucuronide. Catalysed by quillaic acid 3-O-glucuronosyltransferase (CSLM, K26483).
Step 6: Quillaic acid 3-O-beta-D-glucuronide <=> Quillaic acid 3-O-beta-D-galactosyl-1,2-beta-D-glucuronide. Reaction R13152: Quillaic acid 3-O-beta-D-glucuronide + UDP-alpha-D-galactose <=> Quillaic acid 3-O-beta-D-galactosyl-1,2-beta-D-glucuronide + UDP [EC 2.4.1.-]. Catalysed by quillaic acid 3-O-GlcA beta-1,2-galactosyltransferase (UGT73CU3, K26484).
Step 7: Quillaic acid 3-O-beta-D-galactosyl-1,2-beta-D-glucuronide <=> Quillaic acid 3-O-beta-D-xylosyl-1,3-(beta-D-galactosyl-1,2)-beta-D-glucuronide. Reaction R13153: Quillaic acid 3-O-beta-D-galactosyl-1,2-beta-D-glucuronide + UDP-D-xylose <=> Quillaic acid 3-O-beta-D-xylosyl-1,3-(beta-D-galactosyl-1,2)-beta-D-glucuronide + UDP [EC 2.4.2.-]. Catalysed by quillaic acid 3-O-Gal-1,2-GlcA beta-1,3-xylosyltransferase (UGT73CX1, K26485).
Step 8: Reaction R13155: Quillaic acid 3-O-beta-D-xylosyl-1,3-(beta-D-galactosyl-1,2)-beta-D-glucuronide <=> Quillaic acid 3-O-beta-D-xylosyl-1,3-(beta-D-galactosyl-1,2)-beta-D-glucuronide-28-O-beta-D-fucoside. Catalysed by quillaic acid 3-O-Xyl/L-Rha-1,3-(Gal-1,2)-GlcA 28-O-glycosyltransferase (UGT74BX1, K26487); 4-keto-6-deoxyglucose 4-dehydrogenase (FucSyn, K26488).
Step 9: Quillaic acid 3-O-beta-D-xylosyl-1,3-(beta-D-galactosyl-1,2)-beta-D-glucuronide-28-O-beta-D-fucoside <=> Quillaic acid 3-O-beta-D-xylosyl-1,3-(beta-D-galactosyl-1,2)-beta-D-glucuronide-28-O-alpha-L-rhamnosyl-1,2-beta-D-fucoside. Reaction R13157: Quillaic acid 3-O-beta-D-xylosyl-1,3-(beta-D-galactosyl-1,2)-beta-D-glucuronide-28-O-beta-D-fucoside + UDP-L-rhamnose <=> Quillaic acid 3-O-beta-D-xylosyl-1,3-(beta-D-galactosyl-1,2)-beta-D-glucuronide-28-O-alpha-L-rhamnosyl-1,2-beta-D-fucoside + UDP [EC 2.4.1.-]. Catalysed by quillaic acid 3-O-Xyl/L-Rha-1,3-(Gal-1,2)-GlcA-28-O-Fuc alpha-1,2-rhamnosyltransferase (UGT91AR1, K26489).
Step 10: Quillaic acid 3-O-beta-D-xylosyl-1,3-(beta-D-galactosyl-1,2)-beta-D-glucuronide-28-O-alpha-L-rhamnosyl-1,2-beta-D-fucoside <=> Quillaic acid 3-O-beta-D-xylosyl-1,3-(beta-D-galactosyl-1,2)-beta-D-glucuronide-28-O-beta-D-xylosyl-1,4-alpha-L-rhamnosyl-1,2-beta-D-fucoside. Reaction R13159: Quillaic acid 3-O-beta-D-xylosyl-1,3-(beta-D-galactosyl-1,2)-beta-D-glucuronide-28-O-alpha-L-rhamnosyl-1,2-beta-D-fucoside + UDP-D-xylose <=> Quillaic acid 3-O-beta-D-xylosyl-1,3-(beta-D-galactosyl-1,2)-beta-D-glucuronide-28-O-beta-D-xylosyl-1,4-alpha-L-rhamnosyl-1,2-beta-D-fucoside + UDP [EC 2.4.2.-]. Catalysed by quillaic acid 3-O-Xyl/L-Rha-1,3-(Gal-1,2)-GlcA-28-O-L-Rha-1,2-Fuc beta-1,4-xylosyltransferase (UGT91AQ1, K26490).
Step 11: Quillaic acid 3-O-beta-D-xylosyl-1,3-(beta-D-galactosyl-1,2)-beta-D-glucuronide-28-O-beta-D-xylosyl-1,4-alpha-L-rhamnosyl-1,2-beta-D-fucoside <=> Quillaic acid 3-O-beta-D-xylosyl-1,3-(beta-D-galactosyl-1,2)-beta-D-glucuronide-28-O-beta-D-apiosyl-1,3-beta-D-xylosyl-1,4-alpha-L-rhamnosyl-1,2-beta-D-fucoside. Reaction R13162: Quillaic acid 3-O-beta-D-xylosyl-1,3-(beta-D-galactosyl-1,2)-beta-D-glucuronide-28-O-beta-D-xylosyl-1,4-alpha-L-rhamnosyl-1,2-beta-D-fucoside + UDP-apiose <=> Quillaic acid 3-O-beta-D-xylosyl-1,3-(beta-D-galactosyl-1,2)-beta-D-glucuronide-28-O-beta-D-apiosyl-1,3-beta-D-xylosyl-1,4-alpha-L-rhamnosyl-1,2-beta-D-fucoside + UDP [EC 2.4.2.-]. Catalysed by quillaic acid 3-O-Xyl/L-Rha-1,3-(Gal-1,2)-GlcA-28-O-Xyl-1,4-L-Rha-1,2-Fuc beta-1,3-apiosyltransferase (UGT73CY2, K26491).
Step 12: Reaction R13165: Quillaic acid 3-O-beta-D-xylosyl-1,3-(beta-D-galactosyl-1,2)-beta-D-glucuronide-28-O-beta-D-apiosyl-1,3-beta-D-xylosyl-1,4-alpha-L-rhamnosyl-1,2-beta-D-fucoside <=> Quillaic acid 3-O-beta-D-xylosyl-1,3-(beta-D-galactosyl-1,2)-beta-D-glucuronide 28-O-beta-D-apiosyl-1,3-beta-D-xylosyl-1,4-(beta-D-glucosyl-1,3)-alpha-L-rhamnosyl-1,2-(alpha-L-rhamnosyl-1,3)-4-O-acetyl-beta-D-fucoside. Catalysed by O-acetyltransferase (ACT1, K26493); alpha-1,3-rhamnosyltransferase (UGT73B44, K26494); beta-1,3-glucosyltransferase (UGT91AP1, K26495).

Valine/isoleucine biosynthesis, pyruvate => valine / 2-oxobutanoate => isoleucine (module M00019):
Step 1: Pyruvate <=> (S)-2-Acetolactate. Reaction R00226: (S)-2-Acetolactate + CO2 <=> 2 Pyruvate [EC 2.2.1.6]. Catalysed by acetolactate synthase I/II/III large subunit (ilvB, ilvG, K01652); acetolactate synthase I/III small subunit (ilvH, ilvN, K01653); acetolactate synthase II small subunit (ilvM, K11258).
Step 2: Reaction R05071: (S)-2-Acetolactate <=> 3-Hydroxy-3-methyl-2-oxobutanoic acid [EC 1.1.1.86, 5.4.99.3]. Catalysed by ketol-acid reductoisomerase (ilvC, K00053).
Step 3: 3-Hydroxy-3-methyl-2-oxobutanoic acid => (R)-2,3-Dihydroxy-3-methylbutanoate. Reaction R04440: (R)-2,3-Dihydroxy-3-methylbutanoate + NADP+ <=> 3-Hydroxy-3-methyl-2-oxobutanoic acid + NADPH + H+ [EC 1.1.1.86]. Catalysed by ketol-acid reductoisomerase (ilvC, K00053).
- Alternative to steps 2-3: (S)-2-Acetolactate => (R)-2,3-Dihydroxy-3-methylbutanoate. Reaction R04439: (R)-2,3-Dihydroxy-3-methylbutanoate + NADP+ <=> (S)-2-Acetolactate + NADPH + H+ [EC 1.1.1.383, 1.1.1.86]. Catalysed by ketol-acid reductoisomerase (ilvC, K00053).
Step 4: (R)-2,3-Dihydroxy-3-methylbutanoate <=> 3-Methyl-2-oxobutanoic acid. Reaction R04441: (R)-2,3-Dihydroxy-3-methylbutanoate <=> 3-Methyl-2-oxobutanoic acid + H2O [EC 4.2.1.9]. Catalysed by dihydroxy-acid dehydratase (ilvD, K01687).
Step 5: 3-Methyl-2-oxobutanoic acid <=> L-Valine. Reaction R01214: L-Valine + 2-Oxoglutarate <=> 3-Methyl-2-oxobutanoic acid + L-Glutamate [EC 2.6.1.42, 2.6.1.6]. Catalysed by branched-chain amino acid aminotransferase (ilvE, K00826).
Step 6: New starting compound: 2-Oxobutanoate <=> (S)-2-Aceto-2-hydroxybutanoate. Reaction R08648: Pyruvate + 2-Oxobutanoate <=> (S)-2-Aceto-2-hydroxybutanoate + CO2 [EC 2.2.1.6]. Catalysed by acetolactate synthase I/II/III large subunit (ilvB, ilvG, K01652); acetolactate synthase I/III small subunit (ilvH, ilvN, K01653); acetolactate synthase II small subunit (ilvM, K11258).
Step 7: Reaction R05069: (S)-2-Aceto-2-hydroxybutanoate <=> (R)-3-Hydroxy-3-methyl-2-oxopentanoate [EC 1.1.1.86, 5.4.99.3]. Catalysed by ketol-acid reductoisomerase (ilvC, K00053).
Step 8: (R)-3-Hydroxy-3-methyl-2-oxopentanoate => (R)-2,3-Dihydroxy-3-methylpentanoate. Reaction R05068: (R)-2,3-Dihydroxy-3-methylpentanoate + NADP+ <=> (R)-3-Hydroxy-3-methyl-2-oxopentanoate + NADPH + H+ [EC 1.1.1.86]. Catalysed by ketol-acid reductoisomerase (ilvC, K00053).
Step 9: (R)-2,3-Dihydroxy-3-methylpentanoate <=> (S)-3-Methyl-2-oxopentanoic acid. Reaction R05070: (R)-2,3-Dihydroxy-3-methylpentanoate <=> (S)-3-Methyl-2-oxopentanoic acid + H2O [EC 4.2.1.9]. Catalysed by dihydroxy-acid dehydratase (ilvD, K01687).
Step 10: (S)-3-Methyl-2-oxopentanoic acid <=> L-Isoleucine. Reaction R02199: L-Isoleucine + 2-Oxoglutarate <=> (S)-3-Methyl-2-oxopentanoic acid + L-Glutamate [EC 2.6.1.42]. Catalysed by branched-chain amino acid aminotransferase (ilvE, K00826).

Glycolysis (Embden-Meyerhof pathway), glucose => pyruvate (module M00001):
Step 1: alpha-D-Glucose <=> alpha-D-Glucose 6-phosphate. Reaction R01786: ATP + alpha-D-Glucose <=> ADP + alpha-D-Glucose 6-phosphate [EC 2.7.1.1, 2.7.1.2]. Catalysed by hexokinase (HK, K00844); glucokinase (glk, K00845); glucokinase (GCK, K12407); glucokinase (glk, K25026). Alternatively: Reaction R02189: Polyphosphate + alpha-D-Glucose <=> Polyphosphate + alpha-D-Glucose 6-phosphate [EC 2.7.1.63]. Catalysed by polyphosphate glucokinase (ppgK, K00886). Alternatively: Reaction R09085: alpha-D-Glucose + ADP <=> alpha-D-Glucose 6-phosphate + AMP [EC 2.7.1.147]. Catalysed by ADP-dependent phosphofructokinase/glucokinase (pfkC, K00918); ADP-dependent glucokinase (ADPGK, K08074).
Step 2: Reaction R13199: alpha-D-Glucose 6-phosphate <=> D-Fructose 6-phosphate [EC 5.3.1.9]. Catalysed by glucose-6-phosphate isomerase (GPI, pgi, K01810); glucose-6-phosphate isomerase, archaeal (pgi1, K06859); transaldolase / glucose-6-phosphate isomerase (tal-pgi, K13810); glucose/mannose-6-phosphate isomerase (pgi-pmi, K15916).
Step 3: D-Fructose 6-phosphate <=> D-Fructose 1,6-bisphosphate. Reaction R00756: ATP + D-Fructose 6-phosphate <=> ADP + D-Fructose 1,6-bisphosphate [EC 2.7.1.11]. Catalysed by 6-phosphofructokinase 1 (pfkA, PFK, K00850); 6-phosphofructokinase 2 (pfkB, K16370); ATP-dependent phosphofructokinase / diphosphate-dependent phosphofructokinase (pfk, pfp, K21071); 6-phosphofructokinase (PFK9, K24182). Alternatively: Reaction R05805: ADP + D-Fructose 6-phosphate <=> AMP + D-Fructose 1,6-bisphosphate [EC 2.7.1.146]. Catalysed by ADP-dependent phosphofructokinase/glucokinase (pfkC, K00918).
Step 4: D-Fructose 1,6-bisphosphate <=> Glycerone phosphate + D-Glyceraldehyde 3-phosphate. Reaction R01068 (fbp, ALDO, FBA, fbaB, fructose-bisphosphate aldolase / 6-deoxy-5-ketofructose 1-phosphate synthase, fructose-bisphosphate aldolase / 2-amino-3,7-dideoxy-D-threo-hept-6-ulosonate synthase), as in step 5 of module M00165.
Step 5: Glycerone phosphate <=> D-Glyceraldehyde 3-phosphate. Reaction R01015 (TPI), as in step 4 of module M00165.
Step 6: D-Glyceraldehyde 3-phosphate <=> 3-Phospho-D-glyceroyl phosphate. Reaction R01061 (GAPDH, gap2, GAPDHS), as in step 3 of module M00165. Alternatively: Reaction R01063 (gap2, GAPA), as in step 3 of module M00165.
Step 7: 3-Phospho-D-glyceroyl phosphate <=> 3-Phospho-D-glycerate. Reaction R01512 (PGK), as in step 2 of module M00165.
- Alternative to steps 6-7: D-Glyceraldehyde 3-phosphate <=> 3-Phospho-D-glycerate. Reaction R07159: D-Glyceraldehyde 3-phosphate + H2O + 2 Oxidized ferredoxin <=> 3-Phospho-D-glycerate + 2 H+ + 2 Reduced ferredoxin [EC 1.2.7.6]. Catalysed by glyceraldehyde-3-phosphate dehydrogenase (ferredoxin) (gapor, K11389).
Step 8: 3-Phospho-D-glycerate <=> 2-Phospho-D-glycerate. Reaction R01518: 2-Phospho-D-glycerate <=> 3-Phospho-D-glycerate [EC 5.4.2.11, 5.4.2.12]. Catalysed by 2,3-bisphosphoglycerate-dependent phosphoglycerate mutase (PGAM, gpmA, K01834); bisphosphoglycerate/phosphoglycerate mutase (BPGM, K01837); 2,3-bisphosphoglycerate-independent phosphoglycerate mutase (gpmI, K15633); 2,3-bisphosphoglycerate-dependent phosphoglycerate mutase (gpmB, K15634); 2,3-bisphosphoglycerate-independent phosphoglycerate mutase (apgM, K15635).
Step 9: 2-Phospho-D-glycerate <=> Phosphoenolpyruvate. Reaction R00658: 2-Phospho-D-glycerate <=> Phosphoenolpyruvate + H2O [EC 4.2.1.11]. Catalysed by enolase 1/2/3 (ENO1_2_3, eno, K01689); enolase 4 (ENO4, K27394).
Step 10: Phosphoenolpyruvate <=> Pyruvate. Reaction R00200: ATP + Pyruvate <=> ADP + Phosphoenolpyruvate [EC 2.7.1.40]. Catalysed by pyruvate kinase (PK, pyk, K00873); pyruvate kinase isozymes R/L (PKLR, K12406).

Pyocyanine biosynthesis, chorismate => pyocyanine (module M00835):
Step 1: Chorismate <=> 2-Amino-2-deoxyisochorismate. Reaction R08956: 2-Amino-2-deoxyisochorismate + L-Glutamate <=> Chorismate + L-Glutamine [EC 2.6.1.86]. Catalysed by 2-amino-4-deoxychorismate synthase (phzE, K13063); 2-amino-4-deoxychorismate synthase (sgcD, K20159); 2-amino-4-deoxychorismate synthase, glutamine amidotransferase component (sgcD1, K21175).
Step 2: 2-Amino-2-deoxyisochorismate <=> (5S,6S)-6-Amino-5-hydroxycyclohexa-1,3-diene-1-carboxylate. Reaction R11463: 2-Amino-2-deoxyisochorismate + H2O <=> (5S,6S)-6-Amino-5-hydroxycyclohexa-1,3-diene-1-carboxylate + Pyruvate [EC 3.3.2.15]. Catalysed by trans-2,3-dihydro-3-hydroxyanthranilic acid synthase (phzD, K20261).
Step 3: Reaction R09707: (5S,6S)-6-Amino-5-hydroxycyclohexa-1,3-diene-1-carboxylate <=> (1R,6S)-6-Amino-5-oxocyclohex-2-ene-1-carboxylate [EC 5.3.3.17]. Catalysed by trans-2,3-dihydro-3-hydroxyanthranilate isomerase (phzF, K06998).
Step 4: (1R,6S)-6-Amino-5-oxocyclohex-2-ene-1-carboxylate <=> (1R,5aS,6R)-4a-Hydroxy-1,4,4a,5,5a,6,9,10a-octahydrophenazine-1,6-dicarboxylate. Reaction R11568: 2 (1R,6S)-6-Amino-5-oxocyclohex-2-ene-1-carboxylate <=> (1R,5aS,6R)-4a-Hydroxy-1,4,4a,5,5a,6,9,10a-octahydrophenazine-1,6-dicarboxylate + H2O. Catalysed by phenazine biosynthesis protein (phzA_B, K20260).
Step 5: (1R,5aS,6R)-4a-Hydroxy-1,4,4a,5,5a,6,9,10a-octahydrophenazine-1,6-dicarboxylate <=> (1R,6R)-1,4,5,5a,6,9-Hexahydrophenazine-1,6-dicarboxylate. Reaction R11569: (1R,5aS,6R)-4a-Hydroxy-1,4,4a,5,5a,6,9,10a-octahydrophenazine-1,6-dicarboxylate <=> (1R,6R)-1,4,5,5a,6,9-Hexahydrophenazine-1,6-dicarboxylate + H2O. Catalysed by phenazine biosynthesis protein (phzA_B, K20260).
Step 6: (1R,6R)-1,4,5,5a,6,9-Hexahydrophenazine-1,6-dicarboxylate <=> (1R,10aS)-1,4,10,10a-Tetrahydrophenazine-1-carboxylate. Reaction R11570: (1R,6R)-1,4,5,5a,6,9-Hexahydrophenazine-1,6-dicarboxylate + Oxygen <=> (1R,10aS)-1,4,10,10a-Tetrahydrophenazine-1-carboxylate + Hydrogen peroxide + CO2. Non-enzymatic.
Step 7: (1R,10aS)-1,4,10,10a-Tetrahydrophenazine-1-carboxylate <=> (10aS)-10,10a-Dihydrophenazine-1-carboxylate. Reaction R11491: (1R,10aS)-1,4,10,10a-Tetrahydrophenazine-1-carboxylate + Oxygen <=> (10aS)-10,10a-Dihydrophenazine-1-carboxylate + Hydrogen peroxide [EC 1.10.3.16]. Catalysed by dihydrophenazinedicarboxylate synthase (phzG, K20262).
Step 8: Reaction R11576: (10aS)-10,10a-Dihydrophenazine-1-carboxylate <=> 5,10-Dihydrophenazine-1-carboxylate. Non-enzymatic.
Step 9: 5,10-Dihydrophenazine-1-carboxylate <=> Phenazine-1-carboxylate. Reaction R11577: 5,10-Dihydrophenazine-1-carboxylate + Oxygen <=> Phenazine-1-carboxylate + Hydrogen peroxide. Non-enzymatic.
Step 10: Phenazine-1-carboxylate <=> 5-Methylphenazine-1-carboxylate. Reaction R11533: S-Adenosyl-L-methionine + Phenazine-1-carboxylate + H+ <=> S-Adenosyl-L-homocysteine + 5-Methylphenazine-1-carboxylate [EC 2.1.1.327]. Catalysed by phenazine-1-carboxylate N-methyltransferase (phzM, K21103).
Step 11: 5-Methylphenazine-1-carboxylate <=> Pyocyanine. Reaction R11346: 5-Methylphenazine-1-carboxylate + NADH + Oxygen <=> Pyocyanine + NAD+ + CO2 + H2O [EC 1.14.13.218]. Catalysed by 5-methylphenazine-1-carboxylate 1-monooxygenase (phzS, K20940).

O-glycan biosynthesis, mannose type (core M3) (module M00872):
Step 1: Dolichyl phosphate D-mannose + [Protein]-L-serine <=> (Man)1 (Ser/Thr)1. Reaction R07620: Dolichyl phosphate D-mannose + [Protein]-L-serine <=> Dolichyl phosphate + G13027 [EC 2.4.1.109]. Catalysed by dolichyl-phosphate-mannose-protein mannosyltransferase (POMT, pmt, K00728).
Step 2: (Man)1 (Ser/Thr)1 <=> (GlcNAc)1 (Man)1 (Ser/Thr)1. Reaction R11407: UDP-N-acetyl-D-glucosamine + G13027 <=> UDP + G13087 [EC 2.4.1.312]. Catalysed by protein O-mannose beta-1,4-N-acetylglucosaminyltransferase (POMGNT2, GTDC2, K18207).
Step 3: (GlcNAc)1 (Man)1 (Ser/Thr)1 <=> O-mannose core M3. Reaction R12292: G13087 + UDP-N-acetyl-D-galactosamine <=> O-mannose core M3 + UDP [EC 2.4.1.313]. Catalysed by beta-1,3-N-acetylgalactosaminyltransferase 2 (B3GALNT2, K09654).
Step 4: O-mannose core M3 <=> Phospho-core M3. Reaction R12293: O-mannose core M3 + ATP <=> Phospho-core M3 + ADP [EC 2.7.1.183]. Catalysed by glycoprotein-mannosyl O6-kinase (SGK196, K17547).
Step 5: New starting compound: CTP + D-Ribitol 5-phosphate <=> CDP-ribitol. Reaction R02921: CTP + D-Ribitol 5-phosphate <=> Diphosphate + CDP-ribitol [EC 2.7.7.40]. Catalysed by D-ribitol-5-phosphate cytidylyltransferase (tarI, K21030); D-ribitol-5-phosphate cytidylyltransferase (ISPD, K21031); ribitol-5-phosphate 2-dehydrogenase (NADP+) / D-ribitol-5-phosphate cytidylyltransferase (bcs1, K21681).
Step 6: CDP-ribitol + Phospho-core M3 <=> (GalNAc)1 (GlcNAc)1 (Man)1 (Rib-ol)1 (P)2 (Ser/Thr)1. Reaction R12294: Phospho-core M3 + CDP-ribitol <=> G13093 + CMP [EC 2.7.8.-]. Catalysed by fukutin (FKTN, K19872).
Step 7: (GalNAc)1 (GlcNAc)1 (Man)1 (Rib-ol)1 (P)2 (Ser/Thr)1 <=> (GalNAc)1 (GlcNAc)1 (Man)1 (Rib-ol)2 (P)3 (Ser/Thr)1. Reaction R12295: G13093 + CDP-ribitol <=> G13094 + CMP [EC 2.7.8.-]. Catalysed by fukutin-related protein (FKRP, K19873).
Step 8: (GalNAc)1 (GlcNAc)1 (Man)1 (Rib-ol)2 (P)3 (Ser/Thr)1 <=> (GalNAc)1 (GlcNAc)1 (Man)1 (Rib-ol)2 (Xyl)1 (P)3 (Ser/Thr)1. Reaction R12244: UDP-D-xylose + G13094 <=> UDP + G13095 [EC 2.4.2.61]. Catalysed by alpha-dystroglycan beta1,4-xylosyltransferase (TMEM5, RXYLT1, K21052).
Step 9: (GalNAc)1 (GlcNAc)1 (Man)1 (Rib-ol)2 (Xyl)1 (P)3 (Ser/Thr)1 <=> (GalNAc)1 (GlcA)1 (GlcNAc)1 (Man)1 (Rib-ol)2 (Xyl)1 (P)3 (Ser/Thr)1. Reaction R12296: G13095 + UDP-D-glucuronate <=> G13096 + UDP [EC 2.4.1.-]. Catalysed by beta-1,4-glucuronyltransferase 1 (B4GAT1, K21032).
Step 10: (GalNAc)1 (GlcA)1 (GlcNAc)1 (Man)1 (Rib-ol)2 (Xyl)1 (P)3 (Ser/Thr)1 <=> (GalNAc)1 (GlcA)1 (GlcNAc)1 (Man)1 (Rib-ol)2 (Xyl)2 (P)3 (Ser/Thr)1. Reaction R12297: G13096 + UDP-D-xylose <=> G13097 + UDP [EC 2.4.2.-]. Catalysed by glycosyltransferase-like protein LARGE (LARGE, K09668).
Step 11: (GalNAc)1 (GlcA)1 (GlcNAc)1 (Man)1 (Rib-ol)2 (Xyl)2 (P)3 (Ser/Thr)1 <=> (GalNAc)1 (GlcA)2 (GlcNAc)1 (Man)1 (Rib-ol)2 (Xyl)2 (P)3 (Ser/Thr)1. Reaction R12298: G13097 + UDP-D-glucuronate <=> G13098 + UDP [EC 2.4.1.-]. Catalysed by glycosyltransferase-like protein LARGE (LARGE, K09668).

Lysine degradation, bacteria, L-lysine => glutarate => succinate/acetyl-CoA (module M00957):
Step 1: L-Lysine <=> 5-Aminopentanamide. Reaction R00449: L-Lysine + Oxygen <=> 5-Aminopentanamide + CO2 + H2O [EC 1.13.12.2]. Catalysed by lysine 2-monooxygenase (davB, K00468).
Step 2: 5-Aminopentanamide <=> 5-Aminopentanoate. Reaction R02273: 5-Aminopentanamide + H2O <=> 5-Aminopentanoate + Ammonia [EC 3.5.1.30]. Catalysed by 5-aminopentanamidase (davA, K01506).
Step 3: 5-Aminopentanoate <=> 5-Oxopentanoate. Reaction R02274: 5-Aminopentanoate + 2-Oxoglutarate <=> 5-Oxopentanoate + L-Glutamate [EC 2.6.1.48]. Catalysed by 4-aminobutyrate aminotransferase / (S)-3-amino-2-methylpropionate transaminase / 5-aminovalerate transaminase (gabT, K07250); 5-aminovalerate/4-aminobutyrate aminotransferase (davT, gabT, K14268).
Step 4: 5-Oxopentanoate <=> Glutarate. Reaction R02401: 5-Oxopentanoate + NAD+ + H2O <=> Glutarate + NADH + H+ [EC 1.2.1.20]. Catalysed by succinate-semialdehyde dehydrogenase / glutarate-semialdehyde dehydrogenase (gabD, K00135).
Step 5: Glutarate + 2-Oxoglutarate <=> (S)-2-Hydroxyglutarate + Succinate. Reaction R12216: Glutarate + 2-Oxoglutarate + Oxygen <=> (S)-2-Hydroxyglutarate + Succinate + CO2 [EC 1.14.11.64]. Catalysed by glutarate dioxygenase (csiD, K15737).
Step 6: (S)-2-Hydroxyglutarate <=> 2-Oxoglutarate. Reaction R12217: (S)-2-Hydroxyglutarate + Quinone <=> 2-Oxoglutarate + Hydroquinone [EC 1.1.5.13]. Catalysed by (S)-2-hydroxyglutarate dehydrogenase (lhgO, K15736).
Step 7: From the product of step 4: Glutarate <=> Glutaryl-CoA. Reaction R13035: Glutarate + Succinyl-CoA <=> Glutaryl-CoA + Succinate [EC 2.8.3.-]. Catalysed by glutaryl-CoA transferase (gcdG, caiB, K01041).
Step 8: Glutaryl-CoA <=> Crotonoyl-CoA. Reaction R02488: Glutaryl-CoA + Electron-transferring flavoprotein <=> Crotonoyl-CoA + Reduced electron-transferring flavoprotein + CO2 [EC 1.3.8.6]. Catalysed by glutaryl-CoA dehydrogenase (GCDH, gcdH, K00252).
Step 9: Crotonoyl-CoA <=> (S)-3-Hydroxybutanoyl-CoA. Reaction R03026 (paaF, crt, fadJ, fadB, ECHS1, EHHADH, HADHA, MFP2, enoyl-CoA hydratase / 3-hydroxyacyl-CoA dehydrogenase), as in step 26 of module M00087.
Step 10: (S)-3-Hydroxybutanoyl-CoA <=> Acetoacetyl-CoA. Reaction R01975 (HADH, fadJ, fadB, EHHADH, fadN, MFP2, enoyl-CoA hydratase / 3-hydroxyacyl-CoA dehydrogenase), as in step 27 of module M00087.
Step 11: Acetoacetyl-CoA <=> Acetyl-CoA. Reaction R00238 (ACAT, fadA, ACAA2, HADHB, ACAA1), as in step 28 of module M00087.

Phylloquinone biosynthesis, chorismate (+ phytyl-PP) => phylloquinol (module M00932):
Step 1: Reaction R01717: Chorismate <=> Isochorismate [EC 5.4.4.2]. Catalysed by salicylate biosynthesis isochorismate synthase (pchA, K01851); isochorismate synthase (entC, K02361); menaquinone-specific isochorismate synthase (menF, K02552); isochorismate synthase / 2-succinyl-5-enolpyruvyl-6-hydroxy-3-cyclohexene-1-carboxylate synthase / 2-succinyl-6-hydroxy-2,4-cyclohexadiene-1-carboxylate synthase / o-succinylbenzoate synthase (PHYLLO, K14759).
Step 2: Isochorismate <=> 2-Succinyl-5-enolpyruvyl-6-hydroxy-3-cyclohexene-1-carboxylate. Reaction R08165: Isochorismate + 2-Oxoglutarate <=> 2-Succinyl-5-enolpyruvyl-6-hydroxy-3-cyclohexene-1-carboxylate + CO2 [EC 2.2.1.9]. Catalysed by 2-succinyl-5-enolpyruvyl-6-hydroxy-3-cyclohexene-1-carboxylate synthase (menD, K02551); isochorismate synthase / 2-succinyl-5-enolpyruvyl-6-hydroxy-3-cyclohexene-1-carboxylate synthase / 2-succinyl-6-hydroxy-2,4-cyclohexadiene-1-carboxylate synthase / o-succinylbenzoate synthase (PHYLLO, K14759).
Step 3: 2-Succinyl-5-enolpyruvyl-6-hydroxy-3-cyclohexene-1-carboxylate <=> (1R,6R)-6-Hydroxy-2-succinylcyclohexa-2,4-diene-1-carboxylate. Reaction R08166: 2-Succinyl-5-enolpyruvyl-6-hydroxy-3-cyclohexene-1-carboxylate <=> (1R,6R)-6-Hydroxy-2-succinylcyclohexa-2,4-diene-1-carboxylate + Pyruvate [EC 4.2.99.20]. Catalysed by 2-succinyl-6-hydroxy-2,4-cyclohexadiene-1-carboxylate synthase (menH, K08680); isochorismate synthase / 2-succinyl-5-enolpyruvyl-6-hydroxy-3-cyclohexene-1-carboxylate synthase / 2-succinyl-6-hydroxy-2,4-cyclohexadiene-1-carboxylate synthase / o-succinylbenzoate synthase (PHYLLO, K14759).
Step 4: (1R,6R)-6-Hydroxy-2-succinylcyclohexa-2,4-diene-1-carboxylate <=> 2-Succinylbenzoate. Reaction R04031: 2-Succinylbenzoate + H2O <=> (1R,6R)-6-Hydroxy-2-succinylcyclohexa-2,4-diene-1-carboxylate [EC 4.2.1.113]. Catalysed by o-succinylbenzoate synthase (menC, K02549); isochorismate synthase / 2-succinyl-5-enolpyruvyl-6-hydroxy-3-cyclohexene-1-carboxylate synthase / 2-succinyl-6-hydroxy-2,4-cyclohexadiene-1-carboxylate synthase / o-succinylbenzoate synthase (PHYLLO, K14759).
Step 5: 2-Succinylbenzoate <=> 2-Succinylbenzoyl-CoA. Reaction R04030: ATP + 2-Succinylbenzoate + CoA <=> AMP + Diphosphate + 2-Succinylbenzoyl-CoA [EC 6.2.1.26]. Catalysed by o-succinylbenzoate---CoA ligase (menE, K01911); o-succinylbenzoate---CoA ligase (AAE14, K14760).
Step 6: 2-Succinylbenzoyl-CoA <=> 1,4-Dihydroxy-2-naphthoyl-CoA. Reaction R07263: 2-Succinylbenzoyl-CoA <=> 1,4-Dihydroxy-2-naphthoyl-CoA + H2O [EC 4.1.3.36]. Catalysed by naphthoate synthase (menB, K01661).
Step 7: 1,4-Dihydroxy-2-naphthoyl-CoA <=> 1,4-Dihydroxy-2-naphthoate. Reaction R07262: 1,4-Dihydroxy-2-naphthoyl-CoA + H2O <=> 1,4-Dihydroxy-2-naphthoate + CoA [EC 3.1.2.28]. Catalysed by 1,4-dihydroxy-2-naphthoyl-CoA hydrolase (K12073); 1,4-dihydroxy-2-naphthoyl-CoA hydrolase (menI, DHNAT, K19222).
Step 8: Reaction R12254: 1,4-Dihydroxy-2-naphthoate <=> 2-Carboxy-1,4-naphthoquinone.
Step 9: 2-Carboxy-1,4-naphthoquinone + Phytyl diphosphate <=> 2-Phytyl-1,4-naphthoquinone. Reaction R12255: Phytyl diphosphate + 2-Carboxy-1,4-naphthoquinone <=> 2-Phytyl-1,4-naphthoquinone + Diphosphate + CO2 [EC 2.5.1.130]. Catalysed by 2-carboxy-1,4-naphthoquinone phytyltransferase (ABC4, menA, K23094).
Step 10: 2-Phytyl-1,4-naphthoquinone <=> Demethylphylloquinol. Reaction R11061: 2-Phytyl-1,4-naphthoquinone + NADPH + H+ <=> Demethylphylloquinol + NADP+ [EC 1.6.5.12]. Catalysed by demethylphylloquinone reductase (NDC1, ndbB, K17872).
Step 11: Demethylphylloquinol <=> Phylloquinol. Reaction R04994: Demethylphylloquinol + S-Adenosyl-L-methionine <=> Phylloquinol + S-Adenosyl-L-homocysteine [EC 2.1.1.329]. Catalysed by demethylphylloquinol methyltransferase (MENG, menG, K23095).

Lysine degradation, bacteria, L-lysine => D-lysine => succinate (module M00960):
Step 1: Reaction R00460: L-Lysine <=> D-Lysine [EC 5.1.1.10, 5.1.1.5]. Catalysed by amino-acid racemase (racX, ygeA, K25316); amino-acid racemase (alr, bsrV, K25317).
Step 2: Reaction R13034: D-Lysine <=> 6-Amino-2-oxohexanoate. Catalysed by D-lysine oxidase (amaD, K26064).
Step 3: 6-Amino-2-oxohexanoate <=> Delta1-Piperideine-2-carboxylate. Reaction R04175: 6-Amino-2-oxohexanoate <=> Delta1-Piperideine-2-carboxylate + H2O. Non-enzymatic.
Step 4: Delta1-Piperideine-2-carboxylate <=> L-Pipecolate. Reaction R02203: L-Pipecolate + NADP+ <=> Delta1-Piperideine-2-carboxylate + NADPH + H+ [EC 1.5.1.1, 1.5.1.21]. Catalysed by delta1-piperideine-2-carboxylate reductase (dpkA, lhpD, K13609); 1-piperideine-2-carboxylate/1-pyrroline-2-carboxylate reductase [NAD(P)H] (lhpI, K19743).
Step 5: L-Pipecolate <=> (S)-2,3,4,5-Tetrahydropyridine-2-carboxylate. Reaction R08414: (S)-2,3,4,5-Tetrahydropyridine-2-carboxylate <=> L-Pipecolate. Catalysed by L-pipecolate oxidase (amaA, K26065).
Step 6: (S)-2,3,4,5-Tetrahydropyridine-2-carboxylate <=> L-2-Aminoadipate 6-semialdehyde. Reaction R02317: (S)-2,3,4,5-Tetrahydropyridine-2-carboxylate + H2O <=> L-2-Aminoadipate 6-semialdehyde [EC 1.2.1.31, 1.4.1.18]. Catalysed by lysine 6-dehydrogenase (lysDH, K19064).
Step 7: Reaction R13037: L-2-Aminoadipate 6-semialdehyde <=> L-2-Aminoadipate. Catalysed by L-aminoadipate-semialdehyde dehydrogenase (amaB, K26061).
Step 8: L-2-Aminoadipate <=> 2-Oxoadipate. Reaction R01939: L-2-Aminoadipate + 2-Oxoglutarate <=> 2-Oxoadipate + L-Glutamate [EC 2.6.1.39]. Catalysed by kynurenine/2-aminoadipate aminotransferase (AADAT, KAT2, K00825); aromatic amino acid aminotransferase I / 2-aminoadipate transaminase (ARO8, K00838); 2-aminoadipate transaminase (LYSN, K05825); 2-aminoadipate transaminase (K26062).
Step 9: 2-Oxoadipate <=> (R)-2-Hydroxyglutarate. Reaction R13011: 2-Oxoadipate + Oxygen <=> (R)-2-Hydroxyglutarate + CO2 [EC 1.13.11.93]. Catalysed by 2-oxoadipate dioxygenase/decarboxylase (ydcJ, K25986); 2-oxoadipate dioxygenase/decarboxylase (HGLS, K28522).
Step 10: Reaction R13036: (R)-2-Hydroxyglutarate <=> 2-Oxoglutarate [EC 1.1.-.-]. Catalysed by (R)-2-hydroxyglutarate dehydrogenase (ydiJ, K26063).
Step 11: 2-Oxoglutarate <=> Succinate. Reaction R12216 (csiD), as in step 5 of module M00957.

Cobalamin biosynthesis, aerobic, uroporphyrinogen III => precorrin 2 => cobyrinate a,c-diamide (module M00925):
Step 1: Uroporphyrinogen III <=> Precorrin 2. Reaction R03194 (MET1, cysG, cobA, hemX, cobA-hemD, hemDX), as in step 1 of module M00924.
Step 2: Precorrin 2 <=> Precorrin 3A. Reaction R03948: S-Adenosyl-L-methionine + Precorrin 2 <=> S-Adenosyl-L-homocysteine + Precorrin 3A + H+ [EC 2.1.1.130]. Catalysed by precorrin-2/cobalt-factor-2 C20-methyltransferase (cobI-cbiL, K03394); precorrin-2 C20-methyltransferase / precorrin-3B C17-methyltransferase (cobIJ, K13540).
Step 3: Precorrin 3A <=> Precorrin 3B. Reaction R05217: Precorrin 3A + Oxygen + NADH + H+ <=> Precorrin 3B + NAD+ + H2O [EC 1.14.13.83]. Catalysed by precorrin-3B synthase (cobG, K02229).
Step 4: Precorrin 3B <=> Precorrin 4. Reaction R05180: S-Adenosyl-L-methionine + Precorrin 3B <=> S-Adenosyl-L-homocysteine + Precorrin 4 [EC 2.1.1.131]. Catalysed by precorrin-3B C17-methyltransferase / cobalt-factor III methyltransferase (cobJ, cbiH, K05934); precorrin-2 C20-methyltransferase / precorrin-3B C17-methyltransferase (cobIJ, K13540); cobalt-precorrin 5A hydrolase / cobalt-factor III methyltransferase / precorrin-3B C17-methyltransferase (cbiGH-cobJ, K13541).
Step 5: Precorrin 4 <=> Precorrin 5. Reaction R05181: S-Adenosyl-L-methionine + Precorrin 4 <=> S-Adenosyl-L-homocysteine + Precorrin 5 [EC 2.1.1.133]. Catalysed by precorrin-4/cobalt-precorrin-4 C11-methyltransferase (cobM, cbiF, K05936).
Step 6: Precorrin 5 <=> Precorrin 6X. Reaction R05219: Precorrin 6X + Acetate + S-Adenosyl-L-homocysteine <=> Precorrin 5 + S-Adenosyl-L-methionine + H2O [EC 2.1.1.152]. Catalysed by precorrin-6A synthase (cobF, K02228).
Step 7: Precorrin 6X <=> Precorrin 6Y. Reaction R05150: Precorrin 6Y + NADP+ <=> Precorrin 6X + NADPH + H+ [EC 1.3.1.54]. Catalysed by precorrin-6A/cobalt-precorrin-6A reductase (cobK-cbiJ, K05895).
Step 8: Precorrin 6Y <=> Precorrin 8X. Reaction R05149: 2 S-Adenosyl-L-methionine + Precorrin 6Y <=> 2 S-Adenosyl-L-homocysteine + Precorrin 8X + CO2 [EC 2.1.1.132]. Catalysed by precorrin-6B C5,15-methyltransferase / cobalt-precorrin-6B C5,C15-methyltransferase (cobL-cbiET, K00595).
Step 9: Reaction R05177: Precorrin 8X <=> Hydrogenobyrinate [EC 5.4.99.61]. Catalysed by precorrin-8X/cobalt-precorrin-8 methylmutase (cobH-cbiC, K06042).
Step 10: Hydrogenobyrinate <=> Hydrogenobyrinate a,c diamide. Reaction R05224: Hydrogenobyrinate + 2 L-Glutamine + 2 ATP + 2 H2O <=> Hydrogenobyrinate a,c diamide + 2 Orthophosphate + 2 L-Glutamate + 2 ADP [EC 6.3.5.9]. Catalysed by cobyrinic acid a,c-diamide synthase (cobB-cbiA, K02224).
Step 11: Hydrogenobyrinate a,c diamide <=> Cob(II)yrinate a,c diamide. Reaction R05227: Hydrogenobyrinate a,c diamide + Cobalt ion + ATP + H2O <=> Cob(II)yrinate a,c diamide + Orthophosphate + ADP + H+ [EC 6.6.1.2]. Catalysed by cobaltochelatase CobN (cobN, K02230); cobaltochelatase CobS (cobS, K09882); cobaltochelatase CobT (cobT, K09883).

Histidine biosynthesis, PRPP => histidine (module M00026):
Step 1: 5-Phospho-alpha-D-ribose 1-diphosphate <=> 1-(5-Phospho-D-ribosyl)-ATP. Reaction R01071: 1-(5-Phospho-D-ribosyl)-ATP + Diphosphate <=> ATP + 5-Phospho-alpha-D-ribose 1-diphosphate [EC 2.4.2.17]. Catalysed by ATP phosphoribosyltransferase (hisG, K00765); ATP phosphoribosyltransferase regulatory subunit (hisZ, K02502).
Step 2: 1-(5-Phospho-D-ribosyl)-ATP <=> Phosphoribosyl-AMP. Reaction R04035: 1-(5-Phospho-D-ribosyl)-ATP + H2O <=> Phosphoribosyl-AMP + Diphosphate [EC 3.6.1.31]. Catalysed by phosphoribosyl-ATP pyrophosphohydrolase (hisE, K01523); phosphoribosyl-AMP cyclohydrolase / phosphoribosyl-ATP pyrophosphohydrolase (hisIE, K11755); phosphoribosyl-ATP pyrophosphohydrolase / phosphoribosyl-AMP cyclohydrolase / histidinol dehydrogenase (HIS4, K14152).
Step 3: Phosphoribosyl-AMP <=> 5-(5-Phospho-D-ribosylaminoformimino)-1-(5-phosphoribosyl)-imidazole-4-carboxamide. Reaction R04037: Phosphoribosyl-AMP + H2O <=> 5-(5-Phospho-D-ribosylaminoformimino)-1-(5-phosphoribosyl)-imidazole-4-carboxamide [EC 3.5.4.19]. Catalysed by phosphoribosyl-AMP cyclohydrolase (hisI, K01496); phosphoribosyl-AMP cyclohydrolase / phosphoribosyl-ATP pyrophosphohydrolase (hisIE, K11755); phosphoribosyl-ATP pyrophosphohydrolase / phosphoribosyl-AMP cyclohydrolase / histidinol dehydrogenase (HIS4, K14152).
Step 4: Reaction R04640: 5-(5-Phospho-D-ribosylaminoformimino)-1-(5-phosphoribosyl)-imidazole-4-carboxamide <=> N-(5'-Phospho-D-1'-ribulosylformimino)-5-amino-1-(5''-phospho-D-ribosyl)-4-imidazolecarboxamide [EC 5.3.1.16]. Catalysed by phosphoribosylformimino-5-aminoimidazole carboxamide ribotide isomerase (hisA, K01814); phosphoribosyl isomerase A (priA, K24017).
Step 5: N-(5'-Phospho-D-1'-ribulosylformimino)-5-amino-1-(5''-phospho-D-ribosyl)-4-imidazolecarboxamide <=> D-erythro-1-(Imidazol-4-yl)glycerol 3-phosphate. Reaction R04558: N-(5'-Phospho-D-1'-ribulosylformimino)-5-amino-1-(5''-phospho-D-ribosyl)-4-imidazolecarboxamide + L-Glutamine <=> D-erythro-1-(Imidazol-4-yl)glycerol 3-phosphate + 1-(5'-Phosphoribosyl)-5-amino-4-imidazolecarboxamide + L-Glutamate [EC 4.3.2.10]. Catalysed by imidazole glycerol-phosphate synthase (HIS7, K01663); imidazole glycerol-phosphate synthase subunit HisF (hisF, K02500); imidazole glycerol-phosphate synthase subunit HisH (hisH, K02501).
Step 6: D-erythro-1-(Imidazol-4-yl)glycerol 3-phosphate <=> 3-(Imidazol-4-yl)-2-oxopropyl phosphate. Reaction R03457: D-erythro-1-(Imidazol-4-yl)glycerol 3-phosphate <=> 3-(Imidazol-4-yl)-2-oxopropyl phosphate + H2O [EC 4.2.1.19]. Catalysed by imidazoleglycerol-phosphate dehydratase / histidinol-phosphatase (hisB, K01089); imidazoleglycerol-phosphate dehydratase (hisB, K01693).
Step 7: 3-(Imidazol-4-yl)-2-oxopropyl phosphate <=> L-Histidinol phosphate. Reaction R03243: L-Histidinol phosphate + 2-Oxoglutarate <=> 3-(Imidazol-4-yl)-2-oxopropyl phosphate + L-Glutamate [EC 2.6.1.9]. Catalysed by histidinol-phosphate aminotransferase (hisC, K00817).
Step 8: L-Histidinol phosphate <=> L-Histidinol. Reaction R03013: L-Histidinol phosphate + H2O <=> L-Histidinol + Orthophosphate [EC 3.1.3.15]. Catalysed by imidazoleglycerol-phosphate dehydratase / histidinol-phosphatase (hisB, K01089); histidinol-phosphatase (PHP family) (hisK, hisJ, K04486); histidinol-phosphatase (hisN, K05602); inositol-phosphate phosphatase / L-galactose 1-phosphate phosphatase / histidinol-phosphatase (IMPL2, K18649); histidinol-phosphatase (K28842).
Step 9: L-Histidinol <=> L-Histidinal. Reaction R03012: L-Histidinol + NAD+ <=> L-Histidinal + NADH + H+ [EC 1.1.1.23]. Catalysed by histidinol dehydrogenase (hisD, K00013); phosphoribosyl-ATP pyrophosphohydrolase / phosphoribosyl-AMP cyclohydrolase / histidinol dehydrogenase (HIS4, K14152).
Step 10: L-Histidinal <=> L-Histidine. Reaction R01163: L-Histidinal + H2O + NAD+ <=> L-Histidine + NADH + H+ [EC 1.1.1.23]. Catalysed by histidinol dehydrogenase (hisD, K00013); phosphoribosyl-ATP pyrophosphohydrolase / phosphoribosyl-AMP cyclohydrolase / histidinol dehydrogenase (HIS4, K14152).

Formaldehyde assimilation, serine pathway (module M00346):
Step 1: Glycine <=> L-Serine. Reaction R00945: 5,10-Methylenetetrahydrofolate + Glycine + H2O <=> Tetrahydrofolate + L-Serine [EC 2.1.2.1]. Catalysed by glycine hydroxymethyltransferase (glyA, SHMT, K00600).
Step 2: L-Serine <=> Hydroxypyruvate. Reaction R00588: L-Serine + Glyoxylate <=> Hydroxypyruvate + Glycine [EC 2.6.1.45]. Catalysed by alanine-glyoxylate transaminase / serine-glyoxylate transaminase / serine-pyruvate transaminase (AGXT, K00830).
Step 3: Hydroxypyruvate <=> D-Glycerate. Reaction R01388: D-Glycerate + NAD+ <=> Hydroxypyruvate + NADH + H+ [EC 1.1.1.26, 1.1.1.29, 1.1.1.81]. Catalysed by glyoxylate reductase (gyaR, GOR1, K00015); glycerate dehydrogenase (hprA, K00018); glyoxylate/hydroxypyruvate reductase (GRHPR, K00049); glyoxylate/hydroxypyruvate/2-ketogluconate reductase (ghrB, K00090); glyoxylate/hydroxypyruvate reductase (ghrA, K12972); glycerate dehydrogenase (HPR1, K15893); glyoxylate/hydroxypyruvate reductase (HPR2_3, K15919); hydroxypyruvate reductase (K22982).
Step 4: D-Glycerate <=> 2-Phospho-D-glycerate. Reaction R08572: D-Glycerate + ATP <=> 2-Phospho-D-glycerate + ADP [EC 2.7.1.165]. Catalysed by glycerate 2-kinase (glxK, garK, K00865); glycerate 2-kinase (gck, gckA, K11529).
Step 5: 2-Phospho-D-glycerate <=> Phosphoenolpyruvate. Reaction R00658 (ENO1_2_3, ENO4), as in step 9 of module M00001.
Step 6: Phosphoenolpyruvate <=> Oxaloacetate. Reaction R00345 (ppc), as in step 3 of module M00173.
Step 7: Oxaloacetate <=> (S)-Malate. Reaction R00342 (mdh, MDH1, MDH2), as in step 4 of module M00173.
Step 8: (S)-Malate <=> L-Malyl-CoA. Reaction R01256: ATP + (S)-Malate + CoA <=> ADP + Orthophosphate + L-Malyl-CoA [EC 6.2.1.9]. Catalysed by malate-CoA ligase subunit alpha (mtkB, K08692); malate-CoA ligase subunit beta (mtkA, K14067).
Step 9: L-Malyl-CoA <=> Glyoxylate. Reaction R00473 (mcl, aceB), as in step 14 of module M00376.
Step 10: Glyoxylate <=> Glycine. Reaction R00588 (AGXT), as in step 2 of module M00346.

Lysine biosynthesis, AAA pathway, 2-oxoglutarate => 2-aminoadipate => lysine (module M00030):
Step 1: 2-Oxoglutarate + Acetyl-CoA <=> (R)-2-Hydroxybutane-1,2,4-tricarboxylate. Reaction R00271 (LYS21, nifV, aksA), as in step 1 of module M00608.
Step 2: (R)-2-Hydroxybutane-1,2,4-tricarboxylate <=> (Z)-But-1-ene-1,2,4-tricarboxylate. Reaction R03444 (aksD, aksE, ACO2), as in step 2 of module M00608.
Step 3: (Z)-But-1-ene-1,2,4-tricarboxylate <=> Homoisocitrate. Reaction R04371 (LYS4, aksD, aksE), as in step 3 of module M00608.
Step 4: Homoisocitrate <=> 2-Oxoadipate. Reaction R01934 (LYS12, aksF), as in step 4 of module M00608.
Step 5: 2-Oxoadipate <=> L-2-Aminoadipate. Reaction R01939 (AADAT, ARO8, LYSN, 2-aminoadipate transaminase), as in step 8 of module M00960.
Step 6: L-2-Aminoadipate <=> L-2-Aminoadipate adenylate. Reaction R03098: L-2-Aminoadipate + ATP <=> L-2-Aminoadipate adenylate + Diphosphate [EC 1.2.1.95]. Catalysed by L-2-aminoadipate reductase (LYS2, K00143).
Step 7: L-2-Aminoadipate adenylate <=> alpha-Aminoadipoyl-S-acyl enzyme. Reaction R04863: L-2-Aminoadipate adenylate + Holo-Lys2 <=> alpha-Aminoadipoyl-S-acyl enzyme + AMP [EC 1.2.1.95]. Catalysed by L-2-aminoadipate reductase (LYS2, K00143).
